Caption: A schematic of signaling pathways activated by the Rho GTPases in macrophages. Generic GEFs and GAPs are designated as upstream regulators of Cdc42, Rac, and Rho activity. Downstream signaling molecules specifically labeled in the schematic are those that are described in the text. Signaling pathway outcomes are depicted for actin cytoskeleton responses only. Regulation of adhesion by Rho GTPases in macrophages is not shown as the signaling pathways are not yet elucidated.
Paper: Macrophage Migration and Its Regulation by CSF-1. Fiona J. Pixley. Int J Cell Biol. 2012;2012:501962. PMC3296313, Figure 3
Pathway figure: Schematic of signaling pathways activated by the Rho GTPases in macrophages
